# BCR
Organism: Homo sapiens
Identifier: P11274
Protein name: Breakpoint cluster region protein

Regulation collected from pathway and interaction resources:
ABL1 (Tyrosine-protein kinase ABL1) activates (majority of sources) or inhibits BCR [BioGRID, HINT, HPRD, Kinexus, Li2012, PhosphoPoint, PhosphoSite, SPIKE, Wang, iPTMnet, phosphoELM; PMID 12543778, 1712671, 21653319, 8112292, 11780146, 10405761, 11376433, 12124177, 12522270, 7529874, 8622703, 8955135, 9178913, 9407116, 9467953, 20841568, 16912036]
HCK (Tyrosine-protein kinase HCK) activates BCR [BioGRID, HPRD, HPRD-phos, NetworKIN, PhosphoNetworks, PhosphoPoint, PhosphoSite, Wang, dbPTM, iPTMnet, phosphoELM; PMID 10849448, 12592324, 12522270, 16497976, 8955135, 9178913, 9407116, 10405761, 12124177, 17570479, 7529874, 18083107, 19690332, 16912036]
FES (Tyrosine-protein kinase Fes/Fps) inhibits (majority of sources) or activates BCR [HPRD, HPRD-phos, Kinexus, PhosphoPoint, PhosphoSite, SIGNOR, Sparser, Wang, dbPTM, iPTMnet, phosphoELM; PMID 12522270, 16497976, 8955135, 9178913, 9407116, 7529874, 10405761, 12124177, 8622703, 15302586]
BCR/ABL fusion acts on BCR [PhosphoSite, iPTMnet; PMID 11376433, 12124177, 8112292, 8622703, 8955135, 9178913, 9407116, 9467953, 9747873]
CRKL (Crk-like protein) activates BCR [HINT, HPRD, Lit-BM-17, Wang; PMID 10194128, 8978305, 9747873, 15143164]
CSNK2A1 (Casein kinase II subunit alpha) acts on BCR [HINT, HPRD, PhosphoSite, phosphoELM; PMID 32707033, 33961781, 11084041, 15144186]
JAK2 (Tyrosine-protein kinase JAK2) acts on BCR [HPRD, REACH; PMID 12023981, 12370803, 21183952]
PTPN1 (Tyrosine-protein phosphatase non-receptor type 1) inhibits BCR [HINT, HPRD, HPRD-phos, IntAct, SIGNOR, SPIKE; PMID 36086954, 9566916]
CREB1 (Cyclic AMP-responsive element-binding protein 1) activates BCR [SPIKE; PMID 20864035]
LNX1 (E3 ubiquitin-protein ligase LNX) inhibits BCR [SIGNOR; PMID 22889411]
PTPN6 (Tyrosine-protein phosphatase non-receptor type 6) inhibits BCR [HPRD, Wang; PMID 9211920]
SRC (Proto-oncogene tyrosine-protein kinase Src) acts on BCR [HPRD, Li2012; PMID 1383690]
Signalling regulators without a cited paper, each acts on BCR: A0A173G4P4 [iPTMnet]
Signalling regulators without a cited paper, each activates BCR: FYN [HPRD, PhosphoSite, Wang, iPTMnet, phosphoELM]; IL2, PTPRC, SCT [Wang]; LYN [Cui2007, HPRD, PhosphoSite, Wang, iPTMnet, phosphoELM]
Signalling regulators without a cited paper, each inhibits BCR: IBTK, IRF8, SH3BP5 [Wang]
EGR1 (Early growth response protein 1) induces transcription of BCR [ExTRI, PAZAR, ReMap, DoRothEA confidence B; PMID 11316810, 20690147]
MYC (Myc proto-oncogene protein) induces transcription of BCR [ENCODE-proximal, ExTRI, ReMap, SIGNOR, DoRothEA confidence D; PMID 19602047, 26179066]
AR (Androgen receptor) regulates transcription of BCR [HTRIdb; PMID 20610535]
ZNF263 (Zinc finger protein 263) regulates transcription of BCR [ENCODE-proximal, PAZAR, ReMap, DoRothEA confidence B; PMID 19887448]
hsa-miR-424-3p targets the mRNA of BCR [ncRDeathDB; PMID 25697481]
hsa-miR-424-5p targets the mRNA of BCR [ncRDeathDB; PMID 25697481]
Small molecules without a cited paper, each acts on BCR: 2478, 24826799, 285033, 3062316, 5291, 5328940, 5978, 644241, 72165228 [CancerDrugsDB]
H19 acts on BCR [ncRDeathDB; PMID 24685695]
lncRNA-BGL3 acts on BCR [ncRDeathDB; PMID 24837367]
Dephosphorylation at Tyr177 by PTPN1 [HPRD; PMID 9566916]
Phosphorylation at Tyr177 by HCK [HPRD, KEA, PhosphoNetworks, PhosphoSite, dbPTM, phosphoELM; PMID 12522270, 16497976, 8955135, 9178913, 9407116, 10405761, 12124177, 7529874, 18083107, 19690332, 16912036]; FES [HPRD, KEA, PhosphoSite, SIGNOR, Sparser, phosphoELM; PMID 12522270, 16497976, 8955135, 9178913, 9407116, 10405761, 12124177, 7529874, 15302586]; ABL1 [HPRD, KEA, Li2012, PhosphoSite, phosphoELM; PMID 10405761, 12124177, 12522270, 7529874, 8955135, 9178913, 9407116, 16912036]; FYN [HPRD, PhosphoSite, phosphoELM]; LYN [HPRD, PhosphoSite, phosphoELM]
Phosphorylation at Tyr246 by FES [HPRD, KEA, PhosphoSite, SIGNOR, Sparser, dbPTM, phosphoELM; PMID 16497976, 8955135, 10405761, 15302586]; ABL1 [KEA; PMID 8955135]
Phosphorylation at Tyr276 by FES [HPRD, KEA, PhosphoSite, phosphoELM; PMID 8955135]
Phosphorylation at Tyr279 by FES [HPRD, KEA, PhosphoSite, SIGNOR, phosphoELM; PMID 8955135]
Phosphorylation at Tyr283 by FES [HPRD, KEA, PhosphoSite, SIGNOR, phosphoELM; PMID 8622703, 8955135]
Phosphorylation at Tyr360 by ABL1 [HPRD, KEA, PhosphoSite, phosphoELM; PMID 11376433, 8622703, 9467953]
Phosphorylation at Ser1220 by CSNK2A1 [KEA; PMID 11084041, 15144186]
Phosphorylation at Ser1264 by CSNK2A1 [HPRD, KEA, PhosphoSite, phosphoELM; PMID 11084041, 15144186]
Binding partners, no direction known: BCR [HINT, HPRD; PMID 11780146, 29235475]; KIT [BioGRID, Lit-BM-17; PMID 8757502, 25241761]; PIK3CG [BioGRID, Lit-BM-17; PMID 7606002, 25241761]; UBC [HINT, Lit-BM-17; PMID 20675402, 23950177]

Intercellular roles and location: cell surface ligand, intracellular, receptor, transmembrane
NetPath pathways: B cell receptor (BCR)
SignaLink pathways: Receptor tyrosine kinase